Hypothetical action mechanism of aspirin on nonalcoholic fatty liver and atherosclerosis
Aspirin Improves Nonalcoholic Fatty Liver Disease and Atherosclerosis through Regulation of the PPARδ-AMPK-PGC-1α Pathway in Dyslipidemic Conditions. Yoon-Mi Han, et al. Biomed Res Int. 2020;2020:7806860. PMC7106881, F9

Hypothetical action mechanism of aspirin on nonalcoholic fatty liver and atherosclerosis. Simultaneous amelioration of both nonalcoholic fatty liver and atherosclerosis by aspirin is mainly achieved by catabolic activation, anti-inflammation, or vasodilation, which are the result of sequential regulation of the PPARδ→p-AMPK→PGC-1α→oxidative phosphorylation pathway. In addition, the effects of aspirin are achieved by macrophage modulations, which include the increase of mannose receptor and decrease of CCR2.

Automatic matches of the figure's words to Homo sapiens gene names (unchecked): CCR2, FAS, HMGCR
